Organism: Drosophila melanogaster (Fruit fly)

Sub-pathway: pyridoxine 5'-phosphate from D-erythrose 4-phosphate
Step 3 of 5: Phosphoserine aminotransferase, gene Psat, UniProt Q9VAN0, EC 2.6.1.52
  O-phospho-L-serine + 2-oxoglutarate = 3-phosphooxypyruvate + L-glutamate [RHEA:14329]
  4-(phosphooxy)-L-threonine + 2-oxoglutarate = (R)-3-hydroxy-2-oxo-4-phosphooxybutanoate + L-glutamate [RHEA:16573]
  Cofactors: pyridoxal 5'-phosphate
  Function: Catalyzes the reversible conversion of 3-phosphohydroxypyruvate to phosphoserine and of 3-hydroxy-2-oxo-4-phosphonooxybutanoate to phosphohydroxythreonine.

Pathway: pyridoxine 5'-phosphate biosynthesis (cofactor biosynthesis) in Drosophila melanogaster (Fruit fly).
